chlorophyllide a hydrolase
Rhea reaction RHEA:49184

Enzyme classification: EC 3.1.1.100, chlorophyllide a hydrolase
Equation: chlorophyllide a + H2O + H(+) = 8-ethyl-12-methyl-3-vinylbacteriochlorophyllide d + methanol + CO2
Left side:
- chlorophyllide a [chlorophyllide a(2−)]: CHEBI:83348; formula C35H32MgN4O5, charge -2; SMILES C=Cc1c(C)c2n3c1=CC1=[N+]4C(=Cc5c(C)c6c7n5[Mg-2]34[N+]3=C(C=2)[C@@H](C)[C@H](CCC(=O)[O-])C3=C7[C-](C(=O)OC)C6=O)C(CC)=C1C
- H2O [water]: CHEBI:15377; formula H2O, charge 0; SMILES O
- H(+) [hydron]: CHEBI:15378; formula H, charge 1; SMILES [H+]
Right side:
- 8-ethyl-12-methyl-3-vinylbacteriochlorophyllide d [3-vinylbacteriochlorophyllide d(1−)]: CHEBI:90963; formula C33H31MgN4O3, charge -1; SMILES C=Cc1c(C)c2n3c1=CC1=[N+]4C(=Cc5c(C)c6c7n5[Mg-2]34[N+]3=C(C=2)[C@@H](C)[C@H](CCC(=O)[O-])C3=C7CC6=O)C(CC)=C1C
- methanol: CHEBI:17790; formula CH4O, charge 0; SMILES CO
- CO2 [carbon dioxide]: CHEBI:16526; formula CO2, charge 0; SMILES O=C=O
Reaction SMILES (left to right): C=CC1=C(C)/C2=C/C3=[N+]4C(=C5C6=C(C(=O)[C-]5C(=O)OC)/C(C)=C5/C=C7/C(CC)=C(C)C8=[N+]7[Mg-2]4(N65)N2/C1=C\8)[C@@H](CCC(=O)[O-])[C@@H]3C.[H]O[H].[H+]>>C=CC1=C(C)/C2=C/C3=[N+]4C(=C5CC(=O)C6=C5N5C(=C\6C)/C=C6/C(CC)=C(C)C7=[N+]6[Mg-2]54N2/C1=C\7)[C@@H](CCC(=O)[O-])[C@@H]3C.CO.O=C=O
Status: approved, chemically balanced.
Cross-references: MetaCyc RXN-17429; KEGG R09061

Literature: PMID:21550979
